2,3-Bis-(O-phytanyl)-sn-glycerol 1-phosphate (cpd31161) in ModelSEED biochemistry

formula C43H87O6P, charge -2, mass 732.6397; SMILES CC(C)CCC[C@@H](C)CCC[C@@H](C)CCC[C@@H](C)CCOC[C@@H](COP(=O)([O-])[O-])OCC[C@H](C)CCC[C@H](C)CCC[C@H](C)CCCC(C)C; InChIKey UKQGAMWGTOTQPC-ALOLAALWSA-L

Synonyms: (2S)-2,3-bis{[(3R,7R,11R)-3,7,11,15-tetramethylhexadecyl]oxy}propyl phosphate; 2,3-bis-O-phytanyl-sn-glycerol 1-phosphate; 2,3-bis-O-(phytanyl)-sn-glycerol 1-phosphate; 2,3-di-O-phytanyl-sn-glycerol 1-phosphate; saturated archaetidate; saturated archaetidic acid

KEGG C20518; MetaCyc CPD-15250; ChEBI 73125

Formed in:
- 8 NADH + 8 H+ + 2,3-Bis-O-(geranylgeranyl)glycerol 1-phosphate => 8 NAD + 2,3-Bis-(O-phytanyl)-sn-glycerol 1-phosphate (rxn40157, EC 1.3.1.101)
- 8 NADPH + 8 H+ + 2,3-Bis-O-(geranylgeranyl)glycerol 1-phosphate => 8 NADP + 2,3-Bis-(O-phytanyl)-sn-glycerol 1-phosphate (rxn40158)
Consumed in:
- A + 2,3-Bis-(O-phytanyl)-sn-glycerol 1-phosphate <=> 2,3-Bis-O-(geranylgeranyl)glycerol 1-phosphate + AH2 (rxn40163, EC 1.3.99.34)
- CTP + H+ + 2,3-Bis-(O-phytanyl)-sn-glycerol 1-phosphate <=> PPi + CDP-2,3-bis-O-(phytanyl)-sn-glycerol (rxn44084, EC 2.7.7.67)
- 16 Oxidized-ferredoxins + 2,3-Bis-(O-phytanyl)-sn-glycerol 1-phosphate <=> 16 H+ + 2,3-Bis-O-(geranylgeranyl)glycerol 1-phosphate + 16 Reduced-ferredoxins (rxn45744)
- 8 NAD-P-OR-NOP + 2,3-Bis-(O-phytanyl)-sn-glycerol 1-phosphate <=> 8 H+ + 2,3-Bis-O-(geranylgeranyl)glycerol 1-phosphate + 8 NADH-P-OR-NOP (rxn46348, EC 1.3.1.101)
- 2,3-Bis-(O-phytanyl)-sn-glycerol 1-phosphate + 8 oxidized 2[4Fe-4S]-[ferredoxin] <=> 16 H+ + 2,3-Bis-O-(geranylgeranyl)glycerol 1-phosphate + 8 reduced 2[4Fe-4S]-[ferredoxin] (rxn50474)
- 8 Sulfur-Acceptors + 2,3-Bis-(O-phytanyl)-sn-glycerol 1-phosphate <=> 16 H+ + 2,3-Bis-O-(geranylgeranyl)glycerol 1-phosphate + 8 Donor-H2 (rxn55669)